EC 2.3.1.51: 1-acylglycerol-3-phosphate O-acyltransferase (BRENDA) (part 6 of 6)

Agarwal, A.K.; Tunison, K.; Dalal, J.S.; Nagamma, S.S.; Hamra, F.K.; Sankella, S.; Shao, X.; Auchus, R.J.; Garg, A. Metabolic, reproductive, and neurologic abnormalities in Agpat1-null mice (2017), Endocrinology, 158, 3954-3973 .
Organisms: Mus musculus
Natural substrates and products: acyl-CoA + 1-acyl-sn-glycerol 3-phosphate -> CoA + 1,2-diacyl-sn-glycerol 3-phosphate
Function: malfunction (enzyme-deficient mice develop widespread disturbances of metabolism, sperm development, and neurologic function resulting from disrupted phospholipid homeostasis. Enzyme-deficient mice have reduced body weight, total body fat, and plasma leptin level and show features of epilepsy. Neonatal enzyme-deficient mice have minor alterations in lipid synthesis and reduced plasma glucose levels. Enzyme-deficient males and females mice have reproductive abnormalities)
Source tissue: adipocyte
Names used: AGPAT1

Shrestha, P.; Hussain, D.; Mulder, R.J.; Taylor, M.C.; Singh, S.P.; Petrie, J.R.; Zhou, X.R. Increased DHA production in seed oil using a selective lysophosphatidic acid acyltransferase (2018), Front. Plant Sci., 9, 1234 .
Organisms: Arabidopsis thaliana, Brassica napus, Emiliania huxleyi, Limnanthes alba, Micromonas pusilla, Mortierella alpina, Saccharomyces cerevisiae, Yarrowia lipolytica
Protein: LPAT2 (Q8LG50) [Arabidopsis thaliana]; BAT2 (Q9LLY4) [Brassica napus]; R1BZP3 (i.e. Pontosphaera huxleyi) [Emiliania huxleyi]; Q42868 [Limnanthes alba]; MICPUCDRAFT_4985 (C1MQM1) [Micromonas pusilla]; SLC1 (P33333) [Saccharomyces cerevisiae]; A0A1D8NJ27 [Yarrowia lipolytica]
Natural substrates and products: acyl-CoA + 1-oleoyl-lysophosphatidic acid -> CoA + 1-oleoyl-2-acyl-lysophosphatidic acid [Mortierella alpina, Arabidopsis thaliana, Saccharomyces cerevisiae, Brassica napus, Emiliania huxleyi, Micromonas pusilla, Limnanthes alba, Yarrowia lipolytica]; comparison of the substrate specificities of enzymes from different species, positional analysis of fatty acids in seed oil and tiacylglycerols, overview [Mortierella alpina, Arabidopsis thaliana, Brassica napus, Micromonas pusilla, Limnanthes alba, Yarrowia lipolytica]; comparison of the substrate specificities of enzymes from different species, positional analysis of fatty acids in seed oil and tiacylglycerols, overview. The yeast LPAAT Slc1p or ScLPAAT has been shown to have activity with 22:1-CoA in addition to 18:1-CoA substrates, indicating a broad substrate specificity with respect to chain length although 22:6-CoA, 22:5-CoA, and other LC-PUFAs has not been tested as substrates [Saccharomyces cerevisiae]; comparison of the substrate specificities of enzymes from different species, positional analysis of fatty acids in seed oil and triacylglycerols, overview [Emiliania huxleyi]
Substrates and products: the enzyme shows a preference for acylating long-chain fatty acids. Substrate specificity is evaluated with 18:1- or 22:6-LPA, and 18:3-, 20:5-, 22:5-, 22:6-CoAs. Mortierella alpina LPAAT has the highest substrate specificity for accumulating DHA onto oleoyl-lysophosphatidic acid (oleoyl-LPA), while the plant LPAATs tested show lower preference for docosahexaenoic acid (DHA). Competition among acyl donor substrates for LPAATs, overview [Mortierella alpina, Arabidopsis thaliana, Saccharomyces cerevisiae, Brassica napus, Emiliania huxleyi, Micromonas pusilla, Limnanthes alba, Yarrowia lipolytica]
Function: metabolism (Mortierella alpina LPAAT has the highest substrate specificity for accumulating DHA onto oleoyl-lysophosphatidic acid (oleoyl-LPA), while the plant LPAATs tested show lower preference for docosahexaenoic acid (DHA)) [Mortierella alpina]; physiological function (expression of MaLPAAT in transgenic Yarrowia lipolytica results in higher accumulation of EPA (20:5omega3) and docosahexaenoic acid (DHA) in total fatty acid) [Yarrowia lipolytica]; physiological function (Mortierella alpina is a fungus producing a high level of arachidonic acid (20:4, omega6)) [Mortierella alpina]
Localisation: microsome [Mortierella alpina, Arabidopsis thaliana, Saccharomyces cerevisiae, Brassica napus, Emiliania huxleyi, Micromonas pusilla, Limnanthes alba, Yarrowia lipolytica]
Source tissue: seed [Arabidopsis thaliana, Brassica napus, Emiliania huxleyi, Limnanthes alba]
Variants: enhanced sn-2 distribution of docosahexaenoic acid in transgenic Arabidopsis thaliana seed triacylgycerols by expression of Mortierella alpina MaLPAAT [Mortierella alpina]
pH optimum: 7 (assay at) [Mortierella alpina, Arabidopsis thaliana, Saccharomyces cerevisiae, Brassica napus, Emiliania huxleyi, Micromonas pusilla, Limnanthes alba, Yarrowia lipolytica]
Temperature optimum: 25 °C (assay at) [Mortierella alpina, Arabidopsis thaliana, Saccharomyces cerevisiae, Brassica napus, Emiliania huxleyi, Micromonas pusilla, Limnanthes alba, Yarrowia lipolytica]
Cloning: gene LPAAT, transient expression in leaves of Nicotiana benthamiana via Agrobacterium tumefaciens strain AGL1 transfection method [Brassica napus, Emiliania huxleyi, Micromonas pusilla, Limnanthes alba, Yarrowia lipolytica]; gene LPAAT, transient expression in leaves of Nicotiana benthamiana via Agrobacterium tumefaciens strain AGL1 transfection method, and seed-specific expression from Fp1::MaLPAAT with NptII selection marker, prepared by replacing the 35S promoter in above 35S::MaLPAAT construct with Brassica napus seed-specific Fp1 promoter. The DHA-producing transgenic Arabidopsis line (GA7) is supertransformed by Agrobacterium mediated floral dip method for MaLPAAT [Mortierella alpina]; gene LPAAT2, transient expression in leaves of Nicotiana benthamiana via Agrobacterium tumefaciens strain AGL1 transfection method [Arabidopsis thaliana]; gene Slc1, transient expression in leaves of Nicotiana benthamiana via Agrobacterium tumefaciens strain AGL1 transfection method [Saccharomyces cerevisiae]
Names used: 1-acyl-sn-glycerol-3-phosphate acyltransferase [Mortierella alpina, Arabidopsis thaliana, Saccharomyces cerevisiae, Brassica napus, Emiliania huxleyi, Micromonas pusilla, Limnanthes alba, Yarrowia lipolytica]; AtLPAAt2 [Arabidopsis thaliana]; LPAAT [Mortierella alpina, Saccharomyces cerevisiae, Emiliania huxleyi, Micromonas pusilla, Limnanthes alba, Yarrowia lipolytica]; LPAAT1 [Brassica napus]; LPAAT2 [Arabidopsis thaliana]; ScLPAAT [Saccharomyces cerevisiae]; SLC1 [Saccharomyces cerevisiae]

Jasieniecka-Gazarkiewicz, K.; Demski, K.; Lager, I.; Stymne, S.; Banas, A. Possible role of different yeast and plant lysophospholipid acyl-CoA acyltransferases (LPLATs) in acyl remodelling of phospholipids (2016), Lipids, 51, 15-23 .
Organisms: Saccharomyces cerevisiae
Protein: SLC1 (P33333)
Natural substrates and products: oleoyl-CoA + 1-oleoyl-lysophosphatidic acid <=> CoA + 1,2-dioleoyl-sn-lysophosphatidic acid; oleoyl-CoA + 1-oleoyl-sn-lysophosphatidylethanolamine <=> CoA + 1,2-dioleoyl-sn-lysophosphatidylethanolamine
Substrates and products: substrate specificity (towards different acyl acceptors) of the lysophospholipid:acyl-CoA acyltransferase in the forward reactions with [14C]18:1-CoA, assay optimization. Ratio between reverse and forward activities for different LPLATs for different phospholipids, overview; oleoyl-CoA + 1-oleoyl-lysophosphatidic acid <=> CoA + 1,2-dioleoyl-sn-lysophosphatidic acid (preferred substrate. Slc1 has a very high capacity of reversibility towards the PtdOH substrate); oleoyl-CoA + 1-oleoyl-sn-lysophosphatidylcholine => CoA + 1,2-dioleoyl-sn-lysophosphatidylcholine (low activity, cf. EC 2.3.1.23. Slc1 has no detectable reverse reaction towards PtdCho substrate); oleoyl-CoA + 1-oleoyl-sn-lysophosphatidylethanolamine <=> CoA + 1,2-dioleoyl-sn-lysophosphatidylethanolamine (lower activity, cf. EC 2.3.1.121)
Localisation: microsome
pH optimum: 7.2 (assay at)
Temperature optimum: 30 °C (assay at)
Names used: LPAAT; lysophosphatidic acid acyltransferase; lysophospholipid:acyl-CoA acyltransferase; cf. EC 2.3.1.121 and EC 2.3.1.23; Scl1

Zhang, Q.; Yu, R.; Sun, D.; Bai, Z.; Li, H.; Xue, L.; Zhang, Y.; Niu, L. PrLPAAT4, a putative lysophosphatidic acid acyltransferase from Paeonia rockii, plays an important role in seed fatty acid biosynthesis (2017), Molecules, 22, 1694-1707 .
Organisms: Paeonia rockii
Function: evolution (the enzyme belongs to the acyl-CoA:1-acylglycerol-sn-3-phosphate acyltranferases (AGPAT) family, PrLPAAT4 possesses a 1-acyl-sn-glycerol-3-phosphate acyltransferase-related domain, it is subordinated to cluster III. Comparative analysis of gene structure and conserved domain in the LPAAT4 proteins); metabolism (PrLPAAT4 plays an important role in seed fatty acid biosynthesis); comparative structure deduction and analysis of PrLPAAT4; physiological function (lysophosphatidic acid acyltransferases (LPAATs) are essential for the acylation of lysophosphatidic acid (LPA) and the synthesis of phosphatidic acid (PA), a key intermediate in the synthesis of membrane phospholipids and storage lipids. PrLPAAT4, a putative lysophosphatidic acid acyltransferase from Paeonia rockii, plays an important role in seed fatty acid biosynthesis. LPAATs play a crucial role in catalyzing the second step of triacylglycerol (TAG) formation, determining TAGs acyl composition at the sn-2-position, and controlling the conversion of LPA to PA. PrLPAAT4 might function as a positive regulator in seed fatty acid biosynthesis)
Localisation: plasma membrane (a transmembrane enzyme, it exhibits an overlap between the transmembrane and LPLAT_AGPAT-like domains)
Source tissue: tissue-specific expression profile of PrLPAAT4; seed
Subunits: x * 42900, about, sequence calculation
Cloning: gene LPAAT4, isolated from seed of unsaturated fatty acid (UFA)-rich Paeonia rockii, DNA and amino acid sequence determination and analysis, sequence comparisons, phylogenetic analysis, recombinant overexpression of the enzyme in Arabidopsis thaliana resulting in a significant increase in the content of oleic acid (OA) and total fatty acids (FAs) in seeds. AtDGAT1, AtGPAT9, and Atoleosin, involved in TAG assembly, are upregulated in PrLPAAT4-overexpressing lines. Recombinnat expression of GFP-tagged enzyme in tobacco lower epidermal cell plama membranes
Names used: LPAAT4; lysophosphatidic acid acyltransferase; lysophosphatidyl acyltransferase 4

Robertson, R.M.; Yao, J.; Gajewski, S.; Kumar, G.; Martin, E.W.; Rock, C.O.; White, S.W. A two-helix motif positions the active site of lysophosphatidic acid acyltransferase for catalysis within the membrane bilayer (2017), Nat. Struct. Mol. Biol., 24, 666-671 .
Organisms: Thermotoga maritima, Thermotoga maritima ATCC 43589, Thermotoga maritima DSM 3109, Thermotoga maritima JCM 10099
Protein: TM_1693 (Q9X219) [Thermotoga maritima, Thermotoga maritima ATCC 43589, Thermotoga maritima DSM 3109, Thermotoga maritima JCM 10099]
Natural substrates and products: acyl-CoA + 1-acyl-sn-glycerol 3-phosphate -> CoA + 1,2-diacyl-sn-glycerol 3-phosphate [Thermotoga maritima, Thermotoga maritima DSM 3109, Thermotoga maritima ATCC 43589, Thermotoga maritima JCM 10099]
Substrates and products: TmPlsC expression in Escherichia coli strain SM2-1 results in predominately 16:0/16:0 and 18:1/16:0 phospholipids, indicating a TmPlsC substrate selectivity for 16:0, analysis of acyl chain specificity, overview. Substrate tight association with the alphabeta catalytic domain is crucial to the function of the enzyme, an active site tunnel includes residues Tyr20, Ile21, Gly25, Ile49 and Phe52 from the N-terminal two-helix motif [Thermotoga maritima, Thermotoga maritima DSM 3109, Thermotoga maritima ATCC 43589, Thermotoga maritima JCM 10099]; palmitoyl-CoA + 1-acyl-sn-glycerol 3-phosphate -> CoA + 1-acyl-2-palmitoyl-sn-glycerol 3-phosphate [Thermotoga maritima, Thermotoga maritima DSM 3109, Thermotoga maritima ATCC 43589, Thermotoga maritima JCM 10099]; palmitoyl-[acyl carrier protein] + 1-acyl-sn-glycerol 3-phosphate -> acyl carrier protein + 1-acyl-2-palmitoyl-sn-glycerol 3-phosphate [Thermotoga maritima, Thermotoga maritima DSM 3109, Thermotoga maritima ATCC 43589, Thermotoga maritima JCM 10099]
Function: evolution (the LPAAT/PlsC enzymes belong to the evolutionarily conserved lysophospholipid acyltransferase (AGPAT) family of intrinsic membrane proteins. TmPlsC comprises two domains: residues 1-61 create a distinctive N-terminal two-helix motif, and the C-terminal residues 62-247 form an alphabeta domain comprising a seven stranded beta-sheet core surrounded by five alpha-helices and four 310 helices. All four conserved motifs within the AGPAT family are within the alphabeta domain. The N-terminal two-helix motif comprises an anti-parallel two-helix bundle (alpga1 and alpha2), structure comparisons, e.g. with soluble plant GPATs (EC 2.3.1.15), overview) [Thermotoga maritima]; metabolism (phosphatidic acid is the central intermediate in membrane phospholipid synthesis and is generated by two acyltransferases in a pathway conserved in all life forms. The second step in this pathway is catalyzed by 1-acyl-sn-glycero-3-phosphate acyltransferase, called PlsC in bacteria) [Thermotoga maritima]; a two-helix motif positions the active site of lysophosphatidic acid acyltransferase is required for catalysis within the membrane bilayer. The structure of PlsC shows an unusual hydrophobic/aromatic N-terminal two-helix motif linked to an acyltransferase alphabeta domain that contains the catalytic HX4D motif. Molecular dynamics simulations reveal that the two-helix motif represents a substructure that firmly anchors the protein to one leaflet of the membrane. This binding mode allows the PlsC active site to acylate lysophospholipids within the membrane bilayer using soluble acyl donors. Catalytic mechanism and substrate binding sites, overview [Thermotoga maritima]; physiological function (enzyme PlsC dictates the acyl chain composition of the 2-position of phospholipids, and the acyl chain selectivity ruler is an appropriately placed and closed hydrophobic tunnel) [Thermotoga maritima]
Localisation: membrane (the N-terminal two-helix motif associates with the membrane. Full-length TmPlsC is membrane-bound and not removed by a 0.5 M NaCl wash) [Thermotoga maritima]
Subunits: TmPlsC comprises two domains: residues 1-61 create a distinctive N-terminal two-helix motif, and the C-terminal residues 62-247 form an alphabeta domain comprising a seven stranded beta-sheet core surrounded by five alpha-helices and four 310 helices. All four conserved motifs within the AGPAT family are within the alphabeta domain. The N-terminal two-helix motif comprises an anti-parallel two-helix bundle (alpga1 and alpha2). The HX4D catalytic motif is positioned in a deep cleft that is the dominant surface feature of TmPlsC [Thermotoga maritima]
Crystal structure: purified recombinant His-tagged selenomethionine-substituted enzyme TmPlsC, X-ray diffraction structure determination and analysis at 2.8-4.0 A resolution, method overview [Thermotoga maritima]
Cloning: gene plsC, functional recombinant expression in and complementation of the Escherichia coli temperature-sensitive mutant strain SM2-1 (plsC(Ts)), growth at 30°C. Chlamydia trachomatis PlsC also complements growth at 42°C. TmPlsC expression in strain SM2-1 results in predominately 16:0/16:0 and 18:1/16:0 phospholipids, indicating a TmPlsC substrate selectivity for 16:0. Overexpression of C- or N-terminally His6-tagged wild-type and selenomethionine-substituted enzymes in Escherichia coli [Thermotoga maritima]
Purification: recombinant C- or N-terminally His6-tagged enzyme from Escherichia coli from the detergent solubilized membrane fraction by nickel affinity chromatography and gel filtration in presence of n-dodecyl-beta-D-maltoside [Thermotoga maritima]
Names used: 1-acyl-sn-glycero-3-phosphate acyltransferase [Thermotoga maritima]; LPAAT [Thermotoga maritima]; lysophosphatidic acid acyltransferase [Thermotoga maritima]; PlsC [Thermotoga maritima]; TmPlsC [Thermotoga maritima]; TM_1693 [Thermotoga maritima]

Klinska, S.; Jasieniecka-Gazarkiewicz, K.; Demski, K.; Banas, A. Editing of phosphatidic acid and phosphatidylethanolamine by acyl-CoA lysophospholipid acyltransferases in developing Camelina sativa seeds (2020), Planta, 252, 4.
Organisms: Camelina sativa
Protein: cv. Suneson
Substrates and products: acyl-CoA + 1-acyl-sn-glycerol 3-phosphate -> CoA + 1,2-diacyl-sn-glycerol 3-phosphate (preferentially utilises 18:1-CoA. Highest preferences towards 16:0-CoA and unsaturated 18-carbon acyl-CoAs)
Metals and ions: Ca2+ (0.05-2.0 mM); K+ (0.05-2.0 mM)
Inhibitors (-): Mg2+ (0.5-2.0 mM, enhances LPAAT type of enzymes activity by up to 40-50% compared to assays without these ion)
Source tissue: seed
pH optimum: 7.5-9
pH range: 7-11 (pH 7.0: about 60% of maximal activity, pH 11.0: about 40% of maximal activity)
Temperature optimum: 30 °C
Temperature range: 25-35 °C (25°C: about 25% of maximal activity, 35°C: about 35% of maximal activity)
Names used: acyl-CoA:lysophosphatidic acid acyltransferase; CsLPAAT